A lipid-related gene of Homo sapiens (LIPID MAPS Proteome Database).

EC Number: 1.14.13.126
Summary: This gene encodes a member of the cytochrome P450 superfamily of enzymes. The cytochrome P450 proteins are monooxygenases which catalyze many reactions involved in drug metabolism and synthesis of cholesterol, steroids and other lipids. This mitochondrial protein initiates the degradation of 1,25-dihydroxyvitamin D3, the physiologically active form of vitamin D3, by hydroxylation of the side chain. In regulating the level of vitamin D3, this enzyme plays a role in calcium homeostasis and the vitamin D endocrine system. Alternatively spliced transcript variants encoding different isoforms have been found for this gene. [provided by RefSeq, Jul 2008]
Catalytic Activity: Calcidiol + NADPH + O(2) = secalciferol + NADP(+) + H(2)O.
Catalytic Activity: Calcitriol + NADPH + O(2) = calcitetrol + NADP(+) + H(2)O.
Cofactor: Name=heme; Xref=ChEBI
Disease: Hypercalcemia infantile (HCAI) [MIM
Function: Has a role in maintaining calcium homeostasis. Catalyzes the NADPH-dependent 24-hydroxylation of calcidiol (25- hydroxyvitamin D(3)) and calcitriol (1-alpha,25-dihydroxyvitamin D(3)). The enzyme can perform up to 6 rounds of hydroxylation of calcitriol leading to calcitroic acid. It also shows 23- hydroxylating activity leading to 1-alpha,25-dihydroxyvitamin D(3)-26,23-lactone as end product.
Similarity: Belongs to the cytochrome P450 family.
Subcellular Location: Mitochondrion.
KEGG pathways: MicroRNAs in cancer
GO function: 1-alpha,25-dihydroxyvitamin D3 24-hydroxylase activity (IDA); 25-hydroxycholecalciferol-24-hydroxylase activity (IEA); heme binding (TAS); iron ion binding (IEA); oxidoreductase activity (NAS)
GO process: osteoblast differentiation (IEP); oxidation-reduction process (IDA); response to vitamin D (IDA); small molecule metabolic process (TAS); steroid metabolic process (TAS); vitamin D catabolic process (NAS); vitamin D metabolic process (TAS); vitamin D receptor signaling pathway (NAS); vitamin metabolic process (TAS); xenobiotic metabolic process (TAS)
GO component: mitochondrial inner membrane (TAS)
Domains: Cytochrome P450; Cytochrome P450, E-class, group I; Cytochrome P450, conserved site

This is CYP24A1, cytochrome P450, family 24, subfamily A, polypeptide 1 (Homo sapiens).